Kinetic measurements of one enzymatic reaction
Bacillus subtilis: carboxylesterase (EC 3.1.1.1), lipA (O32129). Source: Substrate specificity and kinetic properties of enzymes belonging to the hormone-sensitive lipase family: comparison with non-lipolytic and lipolytic carboxylesterases (PMID 16325466).
  - forward direction; pH 7, 25 °C; kcat 240 s^-1
Cavia porcellus: carboxylesterase (EC 3.1.1.1), PNLIPRP2 (P81139). Source: Substrate specificity and kinetic properties of enzymes belonging to the hormone-sensitive lipase family: comparison with non-lipolytic and lipolytic carboxylesterases (PMID 16325466).
  - forward direction; tissue pancreas; pH 7, 25 °C; kcat 130 s^-1
Fusarium solani: carboxylesterase (EC 3.1.1.1). Source: Substrate specificity and kinetic properties of enzymes belonging to the hormone-sensitive lipase family: comparison with non-lipolytic and lipolytic carboxylesterases (PMID 16325466).
  - forward direction; recombinant; pH 7, 25 °C; kcat 305 s^-1
Homo sapiens: carboxylesterase (EC 3.1.1.1), PNLIP (P16233). Source: Substrate specificity and kinetic properties of enzymes belonging to the hormone-sensitive lipase family: comparison with non-lipolytic and lipolytic carboxylesterases (PMID 16325466).
  - forward direction; pH 7, 25 °C; kcat 5400 s^-1
Homo sapiens: carboxylesterase (EC 3.1.1.1), LIPE (Q05469). Source: Substrate specificity and kinetic properties of enzymes belonging to the hormone-sensitive lipase family: comparison with non-lipolytic and lipolytic carboxylesterases (PMID 16325466).
  - forward direction; recombinant; pH 7, 25 °C; kcat 6 s^-1
Rhizomucor miehei: carboxylesterase (EC 3.1.1.1), P19515. Source: Substrate specificity and kinetic properties of enzymes belonging to the hormone-sensitive lipase family: comparison with non-lipolytic and lipolytic carboxylesterases (PMID 16325466).
  - forward direction; pH 7, 25 °C; kcat 3450 s^-1
Thermomyces lanuginosus: carboxylesterase (EC 3.1.1.1), LIP (O59952). Source: Substrate specificity and kinetic properties of enzymes belonging to the hormone-sensitive lipase family: comparison with non-lipolytic and lipolytic carboxylesterases (PMID 16325466).
  - forward direction; pH 7, 25 °C; kcat 2900 s^-1

Reaction: H2O + Tricaprilin <-> Octanoate + Dioctanoylglycerol (SABIO-RK)